MNXR97222: 7-dehydroesmosterol reductase

Reaction: H(+) + NADPH + 7-dehydrodesmosterol = NADP(+) + 7-dehydrocholesterol
Mass and charge balanced.
Compounds:
- H(+) (MNXM1; mnx:PROTON), H, charge 1, SMILES [H+]
- NADPH (MNXM738702; chebi:57783), C21H26N7O17P3, charge -4, SMILES NC(=O)C1=CN([C@@H]2O[C@H](COP(=O)([O-])OP(=O)([O-])OC[C@H]3O[C@@H](N4C=NC5=C4N=CN=C5N)[C@H](OP(=O)([O-])[O-])[C@@H]3O)[C@@H](O)[C@H]2O)C=CC1
- 7-dehydrodesmosterol (MNXM941; chebi:27910), C27H42O, charge 0, SMILES CC(C)=CCC[C@@H](C)[C@H]1CC[C@H]2C3=CC=C4C[C@@H](O)CC[C@]4(C)[C@H]3CC[C@]12C
- NADP(+) (MNXM5; chebi:58349), C21H25N7O17P3, charge -3, SMILES NC(=O)C1=CC=C[N+]([C@@H]2O[C@H](COP(=O)([O-])OP(=O)([O-])OC[C@H]3O[C@@H](N4C=NC5=C4N=CN=C5N)[C@H](OP(=O)([O-])[O-])[C@@H]3O)[C@@H](O)[C@H]2O)=C1
- 7-dehydrocholesterol (MNXM730454; chebi:17759), C27H44O, charge 0, SMILES CC(C)CCC[C@@H](C)[C@H]1CC[C@H]2C3=CC=C4C[C@@H](O)CC[C@]4(C)[C@H]3CC[C@]12C
EC numbers: 1.3.1.72 (Delta(24)-sterol reductase)

The same reaction in each source database:
- BiGG DDSMSTOLR (7-dehydroesmosterol reductase): Nicotinamide adenine dinucleotide phosphate + Cholesta-5,7-dien-3beta-ol = H+ + Nicotinamide adenine dinucleotide phosphate - reduced + 7-Dehydrodesmosterol
- KEGG R07507: 7-Dehydrodesmosterol + NADPH + H+ <=> 7-Dehydrocholesterol + NADP+
- Rhea 36395: 7-dehydrocholesterol + NADP(+) = 7-dehydrodesmosterol + NADPH + H(+)
- ModelSEED rxn11682 (R07507): NADPH + H+ + 7-Dehydrodesmosterol = NADP + Provitamin D3
